CellML model, repository ModelEngineering/ExplorerSB: Simulation of nutrient digestion, absorption and outflow in the rumen: model description

Publication: PMID 1331382

This CellML model runs in both OpenCell and COR. The units have been checked and they are consistent. In order to balance the units in a couple of equations a "balancing factor" had to be introduced (eqs 4.13 and 14.36). Also note there are two typographical errors in the published paper: eq 1.1 should be C_Pd = Q_Pd/V_Ru (not C_Pd = Q_Pd*V_Ru) and eq 8.2 P_Fu_InFu = Y_Fu_InFu*D_Fu (not P_Fu_InFu = U_Fu_InFu*D_Fu). Finally there are quite a few variables with undefined values. To complete the CellML model, where parameter values were missing, a value of 1.000 has been used. Note that there are some genuine values of 1. These have been entered as just 1 or 1.0. The model simulation output looks reasonable, but with no results figures in the published paper it is hard to say whether or not the CellML model accurately recreates the published results.
ABSTRACT: A mathematical model is described that stimulates the digestion, absorption and outflow of nutrients in the rumen. The model consists of 17 state variables, representing nitrogen, carbohydrate, lipid, microbial and volatile fatty acid pools. The flux equations are described by Michaelis-Menten or mass action forms with model_parameters calculated from the literature. Several specific areas of improvement in representation of rumen processes were reconsidered during model development. These included microbial substrate preference, differential outflow and chemical composition of rumen microbes, recycling of microbial matter within the rumen, uncoupling of fermentation with respect to nitrogen availability, reduced microbial activity at reduced rumen pH and pH-dependent absorption of volatile fatty acids and ammonia. The model was used to examine the effects of the diet on the profile of nutrients available for absorption and was shown to respond appropriately to different intake and nitrogen levels. The validity of the improvements and the predictions of nutrient supply on a variety of dietary inputs are tested in a companion paper.
The original paper reference is cited below:
Simulation of nutrient digestion, absorption and outflow in the rumen: model description, Dijkstra J, Neal HD, Beever DE, and France J, 1992, The Journal of Nutrition, 122, 2239-2256. PubMed ID: 1331382

Component Q_Pd
  values: Q_Pd = 1 mole, v_PdPs_star = 0.0576 mole per gram day, M_Pd_PdPs_star = 0.264 molar, Y_Pd_InPd = 0.0091 molar, D_Pd = 1 litre per day, T_Pd = 1 day, T_Pd_star = 0.66 day
  C_Pd = Q_Pd / V_Ru
  P_Pd_InPd = Y_Pd_InPd * D_Pd
  U_Pd_PdPs = v_PdPs / (1 + M_Pd_PdPs / C_Pd)
  U_Pd_PdEx = k_PdEx * Q_Pd
  d(Q_Pd)/dtime = P_Pd_InPd - (U_Pd_PdPs + U_Pd_PdEx)
  k_PdEx = k_SoEx
  M_Pd_PdPs = M_Pd_PdPs_star * T_Pd / T_Pd_star
  v_PdPs = v_PdPs_star * (Q_Ma + Q_Mc)
Component Q_Ps
  values: M_Ha_McMa = 0.0248 molar, Q_Ps = 1 mole, v_PsAm_star = 0.0144 mole per gram day, v_PsMa_star = 0.0576 mole per gram day, v_PsMc_star = 0.0576 mole per gram day, Y_Ps_InPs = 0.0091 molar, Y_Ps_SaPs = 0.001 molar, Y_Ps_PdPs = 1, Y_Ps_MaMd = 0.0067 mole per gram, Y_Ps_McPs = 0.0067, D_Ps = 1 litre per day, M_Ps_PsAm = 0.0289 molar, M_Ps_PsMa = 0.0224 molar, M_Ps_PsMc = 0.0224 molar, M_Ha_PsMa = 0.0248 molar, M_Hc_PsMc = 0.0248 molar, J_Ha_PsAm = 0.0165 molar, J_Hc_PsAm = 0.0165 molar
  C_Ps = Q_Ps / V_Ru
  P_Ps_InPs = Y_Ps_InPs * D_Ps
  P_Ps_SaPs = Y_Ps_SaPs * D_Ps
  P_Ps_PdPs = Y_Ps_PdPs * U_Pd_PdPs
  P_Ps_MaMd = Y_Ps_MaMd * U_Ma_MaMd
  P_Ps_McPs = Y_Ps_McPs * U_Mc_McPs
  U_MaPs_PsAm = v_Ma_PsAm / (1 + M_Ps_PsAm / C_Ps + C_Ha / J_Ha_PsAm)
  U_McPs_PsAm = v_Mc_PsAm / (1 + M_Ps_PsAm / C_Ps + C_Hc / J_Hc_PsAm)
  U_Ps_PsMa = v_PsMa / (1 + M_Ps_PsMa / C_Ps + M_Ha_PsMa / C_Ha)
  U_Ps_PsMc = v_PsMc / (1 + M_Ps_PsMc / C_Ps + M_Hc_PsMc / C_Hc)
  U_Ps_PsEx = k_PsEx * Q_Ps
  d(Q_Ps)/dtime = P_Ps_InPs + P_Ps_PdPs + P_Ps_MaMd + P_Ps_SaPs + P_Ps_McPs - (U_MaPs_PsAm + U_McPs_PsAm + U_Ps_PsMa + U_Ps_PsMc + U_Ps_PsEx)
  U_Mc_McPs = U_Mc_McEg * (1 - (1 / (1 + C_Ha / J_Ha_McAm) + 1 / (1 + M_Ha_McMa / C_Ha)))
  v_Ma_PsAm = v_PsAm_star * Q_Ma
  v_Mc_PsAm = v_PsAm_star * Q_Mc
  v_PsMa = v_PsMa_star * Q_Ma
  v_PsMc = v_PsMc_star * Q_Mc
  k_PsEx = k_FlEx
Component Q_Pu
  values: Q_Pu = 1 mole, Y_Pu_InPu = 0.0091 molar, D_Pu = 1 litre per day
  C_Pu = Q_Pu / V_Ru
  P_Pu_InPu = Y_Pu_InPu * D_Pu
  U_Pu_PuEx = k_PuEx * Q_Pu
  d(Q_Pu)/dtime = P_Pu_InPu - U_Pu_PuEx
  k_PuEx = k_SoEx
Component Q_Am
  values: Q_Am = 1 mole, v_UeAm_star = 0.00165 mole per litre day, v_AmAb_star = 1.1 mole per litre day, v_AmMa_star = 0.0528 mole per gram day, v_AmMc_star = 0.0528 mole per gram day, Y_Am_InAm = 0.0588 molar, Y_Am_UeAm = 2, Y_Am_PsAm = 1.257, Y_Am_McAm = 0.0084, M_Am_AmMa = 0.00135 molar, M_Am_AmMc = 0.00135 molar, M_Am_AmAb = 0.0132 molar, M_pH_AmAb = 7.5, phi_pH_AmAb = 7.85, M_Ha_AmMa = 0.0159 molar, M_Hc_AmMc = 0.0159 molar, J_Am_UeAm = 0.00621 molar, D_Am = 1 litre per day
  C_Am = Q_Am / V_Ru
  P_Am_InAm = Y_Am_InAm * D_Am
  P_Am_UeAm = Y_Am_UeAm * v_UeAm
  P_MaAm_PsAm = Y_Am_PsAm * U_MaPs_PsAm
  P_McAm_PsAm = Y_Am_PsAm * U_McPs_PsAm
  P_Am_McAm = Y_Am_McAm * U_Mc_McAm
  U_Am_AmMa = v_AmMa / (1 + M_Am_AmMa / C_Am + M_Ha_AmMa / C_Ha)
  U_Am_AmMc = v_AmMc / (1 + M_Am_AmMc / C_Am + M_Hc_AmMc / C_Hc)
  U_Am_AmAb = v_AmAb / (1 + M_Am_AmAb / C_Am)
  U_Am_AmEx = k_AmEx * Q_Am
  d(Q_Am)/dtime = P_Am_InAm + P_MaAm_PsAm + P_McAm_PsAm + P_Am_UeAm + P_Am_McAm - (U_Am_AmAb + U_Am_AmMa + U_Am_AmMc + U_Am_AmEx)
  v_UeAm = v_UeAm_star * V_Ru * f_Ni_Fe / (1 + C_Am / J_Am_UeAm)
  v_AmAb = v_AmAb_star * 1^0.25 * V_Ru^0.75 * (1 + (M_pH_AmAb / pH)^phi_pH_AmAb)
  v_AmMa = v_AmMa_star * Q_Ma * (1 - f_Po_Ma)
  v_AmMc = v_AmMc_star * Q_Mc
  U_Mc_McAm = 1 * U_Mc_McEg / (1 + C_Ha / J_Ha_McAm)
  k_AmEx = k_FlEx
Component Q_Li
  values: Q_Li = 1 mole, Y_Li_InLi = 0.0015 molar, Y_Li_MaMd = 0.00021 mole per gram, D_Li = 1 litre per day
  C_Li = Q_Li / V_Ru
  P_Li_InLi = Y_Li_InLi * D_Li
  P_Li_MaMd = Y_Li_MaMd * U_Ma_MaMd
  U_Li_LiEx = k_LiEx * Q_Li
  d(Q_Li)/dtime = P_Li_InLi + P_Li_MaMd - U_Li_LiEx
  k_LiEx = k_FlEx
Component Q_Sd
  values: Q_Sd = 1 mole, Y_Sd_InSd = 0.0062 molar, D_Sd = 1 litre per day, v_SdHa_star = 0.2179 mole per gram day, M_Sd_SdHa_star = 0.416 molar, T_Sd = 1 day, T_Sd_star = 1.04 day
  C_Sd = Q_Sd / V_Ru
  P_Sd_InSd = Y_Sd_InSd * D_Sd
  U_Sd_SdHa = v_SdHa / (1 + M_Sd_SdHa / C_Sd)
  U_Sd_SdEx = k_SdEx * Q_Sd
  d(Q_Sd)/dtime = P_Sd_InSd - (U_Sd_SdHa + U_Sd_SdEx)
  v_SdHa = v_SdHa_star * Q_Ma
  M_Sd_SdHa = M_Sd_SdHa_star * T_Sd / T_Sd_star
  k_SdEx = k_SoEx
Component Q_Fd
  values: Q_Fd = 1 mole, Y_Fd_InFd = 0.0062 molar, D_Fd = 1 litre per day, v_FdHc_star = 0.1646 mole per gram day, M_Fd_FdHc_star = 0.332 molar, T_Fd = 1 day, T_Fd_star = 0.83 day, phi_pH_FdHc = 22.9, M_pH_FdHc = 5.97
  C_Fd = Q_Fd / V_Ru
  P_Fd_InFd = Y_Fd_InFd * D_Fd
  U_Fd_FdHc = v_FdHc / (1 + M_Fd_FdHc / C_Fd)
  U_Fd_FdEx = k_FdEx * Q_Fd
  d(Q_Fd)/dtime = P_Fd_InFd - (U_Fd_FdHc + U_Fd_FdEx)
  v_FdHc = v_FdHc_star * Q_Mc * (1 - time * f / 1 + time * f / 1 / (1 + (M_pH_FdHc / pm)^phi_pH_FdHc))
  M_Fd_FdHc = M_Fd_FdHc_star * T_Fd / T_Fd_star
  k_FdEx = k_SoEx
Component Q_Fu
  values: Q_Fu = 1 mole, Y_Fu_InFu = 0.0062 molar, D_Fu = 1 litre per day
  C_Fu = Q_Fu / V_Ru
  P_Fu_InFu = Y_Fu_InFu * D_Fu
  U_Fu_FuEx = k_FuEx * Q_Fu
  d(Q_Fu)/dtime = P_Fu_InFu - U_Fu_FuEx
  k_FuEx = k_SoEx
Component Q_Ha
  values: Q_Ha = 1 mole, R_Ha_AmMa = 1.793, R_Ha_PsMa = 1.291, R_Ha_McMa = 0.0086 mole per gram, M_Ha_HaAs = 0.0268 molar, M_Ha_HaVa = 0.055 molar, v_HaAs_star = 0.053 mole per gram day, v_HaVa_star = 0.1646 mole per gram day, Y_Ha_WrHa = 0.0062 molar, Y_Ha_SrHa = 0.0062 molar, Y_Ha_LaHa = 0.0025 molar, Y_Ha_SdHa = 1, Y_Ha_MaMd = 0.0062 mole per gram, D_Wr = 1 litre per day, D_Sr = 1 litre per day, D_La = 1 litre per day, J_Am_HaVa = 0.00861 molar, J_Ps_HaVa = 0.01465 molar
  C_Ha = Q_Ha / V_Ru
  P_Ha_WrHa = Y_Ha_WrHa * D_Wr
  P_Ha_SrHa = Y_Ha_SrHa * D_Sr
  P_Ha_LaHa = Y_Ha_LaHa * D_La
  P_Ha_SdHa = Y_Ha_SdHa * U_Sd_SdHa
  P_Ha_MaMd = Y_Ha_MaMd * U_As_MaMd
  U_Ha_AmMa = R_Ha_AmMa * U_Am_AmMa
  U_Ha_PsMa = R_Ha_PsMa * U_Ps_PsMa
  U_Ha_McMa = R_Ha_McMa * U_Mc_McMa
  U_Ha_HaAs = v_HaAs / (1 + M_Ha_HaAs / C_Ha)
  U_Ha_HaVa = v_HaVa * (1 - f_Po_Ma) / ((1 + M_Ha_HaVa / C_Ha) * (1 + C_Am / J_Am_HaVa) * C_Ps / J_Ps_HaVa) + v_HaVa * f_Po_Ma / (1 + M_Ha_HaVa / C_Ha)
  U_Ha_HaEx = k_HaEx * Q_Ha
  d(Q_Ha)/dtime = P_Ha_WrHa + P_Ha_SrHa + P_Ha_SdHa + P_Ha_MaMd + P_Ha_LaHa - (U_Ha_AmMa + U_Ha_PsMa + U_Ha_McMa + U_Ha_HaAs + U_Ha_HaVa + U_Ha_HaEx)
  v_HaAs = v_HaAs_star * Q_Ma
  v_HaVa = v_HaVa_star * Q_Ma
  k_HaEx = k_FlEx
Component Q_Hc
  values: Q_Hc = 1 mole, R_Hc_AmMc = 1.793, R_Hc_PsMc = 1.291, v_HcVa_star = 0.1646 mole per gram day, Y_Hc_FdHc = 1, M_Hc_HcVa = 0.055 molar, J_Am_HcVa = 0.00861 molar, J_Ps_HcVa = 0.01465 molar
  C_Hc = Q_Hc / V_Ru
  P_Hc_FdHc = Y_Hc_FdHc * U_Fd_FdHc
  U_Hc_AmMc = R_Hc_AmMc * U_Am_AmMc
  U_Hc_PsMc = R_Hc_PsMc * U_Ps_PsMc
  U_Hc_HcVa = v_HcVa / ((1 + M_Hc_HcVa / C_Hc) * (1 + C_Am / J_Am_HcVa + C_Ps / J_Ps_HcVa))
  U_Hc_HcEx = k_HcEx * Q_Hc
  d(Q_Hc)/dtime = P_Hc_FdHc - (U_Hc_AmMc + U_Hc_PsMc + U_Hc_HcVa + U_Hc_HcEx)
  v_HcVa = v_HcVa_star * Q_Mc
  k_HcEx = k_FlEx
Component Q_Ma
  values: Q_Ma = 1 gram, Y_Ma_AmMa = 118.91 gram per mole, Y_Ma_PsMa = 149.48 gram per mole, Y_Ma_McMa = 149.48
  C_Ma = Q_Ma / V_Ru
  P_Ma_AmMa = Y_Ma_AmMa * U_Am_AmMa
  P_Ma_PsMa = Y_Ma_PsMa * U_Ps_PsMa
  P_Ma_McMa = Y_Ma_McMa * U_Mc_McMa
  U_Ma_MaMd = k_MaMd * Q_Ma * f_Po_Ma
  U_Ma_MaEx = k_MaEx * Q_Ma * (1 - f_Po_Ma)
  U_Ma_PoEx = k_PoEx * Q_Ma * f_Po_Ma
  d(Q_Ma)/dtime = P_Ma_AmMa + P_Ma_PsMa + P_Ma_McMa - (U_Ma_MaMd + U_Mc_McMa + U_Ma_PoEx)
  U_Mc_McMa = U_Mc_McEg / (1 + M_Ha_McMa / C_Ha)
  k_MaMd = k_MaEx - k_PoEx
Component Q_As
  values: Q_As = 1 gram, Y_As_HaAs = 112.5 gram per mole
  C_As = Q_As / V_Ru
  P_As_HaAs = Y_As_HaAs * U_Ha_HaAs
  U_As_MaMd = k_AsMd * Q_As * f_Po_Ma
  U_As_AsEx = k_AsEx * Q_As * (1 - f_Po_Ma)
  U_As_PoEx = k_PoEx * Q_As * f_Po_Ma
  d(Q_As)/dtime = P_As_HaAs - (U_As_MaMd + U_As_AsEx + U_As_PoEx)
  k_AsEx = k_FlEx
  k_AsMd = k_MaEx - k_PoEx
Component Q_Mc
  values: Q_Mc = 1 gram, Y_Mc_AmMc = 118.91 gram per mole, Y_Mc_PsMc = 149.48 gram per mole, v_McEg_star = 15.439 first order rate constant, M_Mc_McEg = 34.694 gram per litre
  C_Mc = Q_Mc / V_Ru
  P_Mc_AmMc = Y_Mc_AmMc * U_Am_AmMc
  P_Mc_PsMc = Y_Mc_PsMc * U_Ps_PsMc
  U_Mc_McEg = v_McEg / (1 + M_Mc_McEg / (C_Mc + C_Ma * (1 - f_Po_Ma)))
  U_Mc_McEx = k_McEx * Q_Mc
  d(Q_Mc)/dtime = P_Mc_AmMc + P_Mc_PsMc - (U_Mc_McEg + U_Mc_McEx)
  v_McEg = v_McEg_star * Q_Ma * f_Po_Ma * C_Mc / (C_Mc + C_Ma * (1 - f_Po_Ma))
  k_McEx = k_SoEx
Component Q_Ac
  values: Q_Ac = 1 mole, M_Ac_AcAb = 0.338 molar, v_AcAb_star = 7.86 mole per litre day, Y_Ac_WrAc = 1, Y_Ac_InAc = 0.0167 molar, Y_Ac_StAc = 1, Y_Ac_CeAc = 1, Y_Ac_HeAc = 1, Y_Ac_PsAc = 1, D_Ac = 1 litre per day, J_pH_AcAb = 6.45, phi_pH_AcAb = 6.48
  C_Ac = Q_Ac / V_Ru
  P_Ac_InAc = Y_Ac_InAc * D_Ac
  P_Ac_AmMa = Y_Ac_AmMa * U_Hf_AmMa
  P_Ac_AmMc = Y_Ac_AmMc * U_Hf_AmMc
  P_Ac_PsMa = Y_Ac_PsMa * U_Hf_PsMa
  P_Ac_PsMc = Y_Ac_PsMc * U_Hf_PsMc
  P_Ac_HaAs = Y_Ac_HaAs * U_Hf_HaAs
  P_Ac_HaVa = Y_Ac_HaVa * U_Ha_HaVa
  P_Ac_HcVa = Y_Ac_HcVa * U_Hc_HcVa
  P_MaAc_PsAm = Y_Ac_PsAm * U_MaPs_PsAm
  P_McAc_PsAm = Y_Ac_PsAm * U_McPs_PsAm
  P_Ac_McMa = Y_Ac_McMa * U_Hf_McMa
  P_Ac_McAm = Y_Ac_McAm * U_Mc_McAm
  U_Ac_AcAb = v_AcAb / (1 + M_Ac_AcAb / C_Ac)
  U_Ac_AcEx = k_AcEx * Q_Ac
  d(Q_Ac)/dtime = P_Ac_InAc + P_Ac_AmMa + P_Ac_AmMc + P_Ac_PsMa + P_Ac_PsMc + P_Ac_HaAs + P_Ac_HaVa + P_Ac_HcVa + P_MaAc_PsAm + P_McAc_PsAm + P_Ac_McMa + P_Ac_McAm - (U_Ac_AcAb + U_Ac_AcEx)
  U_Hf_AmMa = f_Hf_AmMa * U_Ha_AmMa
  U_Hf_AmMc = f_Hf_AmMc * U_Hc_AmMc
  U_Hf_PsMa = f_Hf_PsMa * U_Ha_PsMa
  U_Hf_PsMc = f_Hf_PsMc * U_Hc_PsMc
  U_Hf_HaAs = f_Hf_HaAs * U_Ha_HaAs
  U_Hf_McMa = f_Hf_McMa * U_Ha_McMa
  Y_Ac_LaAc = f_Lc_Le * Y_Ac_WrAc
  Y_Ac_HaVa = (Y_Ac_WrAc * P_Ha_WrHa + Y_Ac_LaAc * P_Ha_LaHa + Y_Ac_StAc * (P_Ha_SrHa + P_Ha_SdHa + P_Ha_MaMd)) / (P_Ha_WrHa + P_Ha_LaHa + P_Ha_SrHa + P_Ha_SdHa + P_Ha_MaMd)
  Y_Ac_HcVa = f_Ce_Fd * Y_Ac_CeAc + (1 - f_Ce_Fd) * Y_Ac_HeAc
  Y_Ac_PsVa = Y_Ac_PsAc
  Y_Ac_AmMa = Y_Ac_HaVa
  Y_Ac_AmMc = Y_Ac_HcVa
  Y_Ac_PsMa = Y_Ac_HaVa
  Y_Ac_PsMc = Y_Ac_HcVa
  Y_Ac_HaAs = Y_Ac_HaVa
  Y_Ac_McMa = Y_Ac_HcVa
  Y_Ac_PsAm = Y_Ac_PsVa
  Y_Ac_McAm = Y_Ac_PsVa
  v_AcAb = v_AcAb_star * 1^0.25 * V_Ru^0.75 / (1 + (pH / J_pH_AcAb)^phi_pH_AcAb)
  k_AcEx = k_FlEx
Component Q_Pr
  values: Q_Pr = 1 mole, M_Pr_PrAb = 0.338 molar, v_PrAb_star = 7.86 mole per litre day, Y_Pr_WrPr = 1, Y_Pr_InPr = 0.0135 molar, Y_Pr_StPr = 1, Y_Pr_CePr = 1, Y_Pr_HePr = 1, Y_Pr_PsPr = 1, D_Pr = 1 litre per day, phi_pH_PrAb = 6.48, J_pH_PrAb = 6.45
  C_Pr = Q_Pr / V_Ru
  P_Pr_InPr = Y_Pr_InPr * D_Pr
  P_Pr_AmMa = Y_Pr_AmMa * U_Hf_AmMa
  P_Pr_AmMc = Y_Pr_AmMc * U_Hf_AmMc
  P_Pr_PsMa = Y_Pr_PsMa * U_Hf_PsMa
  P_Pr_PsMc = Y_Pr_PsMc * U_Hf_PsMc
  P_Pr_HaAs = Y_Pr_HaAs * U_Hf_HaAs
  P_Pr_HaVa = Y_Pr_HaVa * U_Ha_HaVa
  P_Pr_HcVa = Y_Pr_HcVa * U_Hc_HcVa
  P_MaPr_PsAm = Y_Pr_PsAm * U_MaPs_PsAm
  P_McPr_PsAm = Y_Pr_PsAm * U_McPs_PsAm
  P_Pr_McMa = Y_Pr_McMa * U_Hf_McMa
  P_Pr_McAm = Y_Pr_McAm * U_Mc_McAm
  U_Pr_PrAb = v_PrAb / (1 + M_Pr_PrAb / C_Pr)
  U_Pr_PrEx = k_PrEx * Q_Pr
  d(Q_Pr)/dtime = P_Pr_InPr + P_Pr_AmMa + P_Pr_AmMc + P_Pr_PsMa + P_Pr_PsMc + P_Pr_HaAs + P_Pr_HaVa + P_Pr_HcVa + P_MaPr_PsAm + P_McPr_PsAm + P_Pr_McMa + P_Pr_McAm - (U_Pr_PrAb + U_Pr_PrEx)
  U_Hf_AmMa = f_Hf_AmMa * U_Ha_AmMa
  U_Hf_AmMc = f_Hf_AmMc * U_Hc_AmMc
  U_Hf_PsMa = f_Hf_PsMa * U_Ha_PsMa
  U_Hf_PsMc = f_Hf_PsMc * U_Hc_PsMc
  U_Hf_HaAs = f_Hf_HaAs * U_Ha_HaAs
  U_Hf_McMa = f_Hf_McMa * U_Ha_McMa
  Y_Pr_LaPr = f_Lc_Le * Y_Pr_WrPr
  Y_Pr_HaVa = (Y_Pr_WrPr * P_Ha_WrHa + Y_Pr_LaPr * P_Ha_LaHa + Y_Pr_StPr * (P_Ha_SrHa + P_Ha_SdHa + P_Ha_MaMd)) / (P_Ha_WrHa + P_Ha_LaHa + P_Ha_SrHa + P_Ha_SdHa + P_Ha_MaMd)
  Y_Pr_HcVa = f_Ce_Fd * Y_Pr_CePr + (1 - f_Ce_Fd) * Y_Pr_HePr
  Y_Pr_PsVa = Y_Pr_PsPr
  Y_Pr_AmMa = Y_Pr_HaVa
  Y_Pr_AmMc = Y_Pr_HcVa
  Y_Pr_PsMa = Y_Pr_HaVa
  Y_Pr_PsMc = Y_Pr_HcVa
  Y_Pr_HaAs = Y_Pr_HaVa
  Y_Pr_McMa = Y_Pr_HcVa
  Y_Pr_PsAm = Y_Pr_PsVa
  Y_Pr_McAm = Y_Pr_PsVa
  v_PrAb = v_PrAb_star * 1^0.25 * V_Ru^0.75 / (1 + (pH / J_pH_PrAb)^phi_pH_PrAb)
  k_PrEx = k_FlEx
Component Q_Bu
  values: Q_Bu = 1 mole, M_Bu_BuAb = 0.338 molar, v_BuAb_star = 7.86 mole per litre day, Y_Bu_WrBu = 1, Y_Bu_InBu = 0.0114 molar, Y_Bu_StBu = 1, Y_Bu_CeBu = 1, Y_Bu_HeBu = 1, Y_Bu_PsBu = 1, D_Bu = 1 litre per day, phi_pH_BuAb = 6.48, J_pH_BuAb = 6.45
  C_Bu = Q_Bu / V_Ru
  P_Bu_InBu = Y_Bu_InBu * D_Bu
  P_Bu_AmMa = Y_Bu_AmMa * U_Hf_AmMa
  P_Bu_AmMc = Y_Bu_AmMc * U_Hf_AmMc
  P_Bu_PsMa = Y_Bu_PsMa * U_Hf_PsMa
  P_Bu_PsMc = Y_Bu_PsMc * U_Hf_PsMc
  P_Bu_HaAs = Y_Bu_HaAs * U_Hf_HaAs
  P_Bu_HaVa = Y_Bu_HaVa * U_Ha_HaVa
  P_Bu_HcVa = Y_Bu_HcVa * U_Hc_HcVa
  P_MaBu_PsAm = Y_Bu_PsAm * U_MaPs_PsAm
  P_McBu_PsAm = Y_Bu_PsAm * U_McPs_PsAm
  P_Bu_McMa = Y_Bu_McMa * U_Hf_McMa
  P_Bu_McAm = Y_Bu_McAm * U_Mc_McAm
  U_Bu_BuAb = v_BuAb / (1 + M_Bu_BuAb / C_Bu)
  U_Bu_BuEx = k_BuEx * Q_Bu
  d(Q_Bu)/dtime = P_Bu_InBu + P_Bu_AmMa + P_Bu_AmMc + P_Bu_PsMa + P_Bu_PsMc + P_Bu_HaAs + P_Bu_HaVa + P_Bu_HcVa + P_MaBu_PsAm + P_McBu_PsAm + P_Bu_McMa + P_Bu_McAm - (U_Bu_BuAb + U_Bu_BuEx)
  U_Hf_AmMa = f_Hf_AmMa * U_Ha_AmMa
  U_Hf_AmMc = f_Hf_AmMc * U_Hc_AmMc
  U_Hf_PsMa = f_Hf_PsMa * U_Ha_PsMa
  U_Hf_PsMc = f_Hf_PsMc * U_Hc_PsMc
  U_Hf_HaAs = f_Hf_HaAs * U_Ha_HaAs
  U_Hf_McMa = f_Hf_McMa * U_Ha_McMa
  Y_Bu_LaBu = f_Lc_Le * Y_Bu_WrBu
  Y_Bu_HaVa = (Y_Bu_WrBu * P_Ha_WrHa + Y_Bu_LaBu * P_Ha_LaHa + Y_Bu_StBu * (P_Ha_SrHa + P_Ha_SdHa + P_Ha_MaMd)) / (P_Ha_WrHa + P_Ha_LaHa + P_Ha_SrHa + P_Ha_SdHa + P_Ha_MaMd)
  Y_Bu_HcVa = f_Ce_Fd * Y_Bu_CeBu + (1 - f_Ce_Fd) * Y_Bu_HeBu
  Y_Bu_PsVa = Y_Bu_PsBu
  Y_Bu_AmMa = Y_Bu_HaVa
  Y_Bu_AmMc = Y_Bu_HcVa
  Y_Bu_PsMa = Y_Bu_HaVa
  Y_Bu_PsMc = Y_Bu_HcVa
  Y_Bu_HaAs = Y_Bu_HaVa
  Y_Bu_McMa = Y_Bu_HcVa
  Y_Bu_PsAm = Y_Bu_PsVa
  Y_Bu_McAm = Y_Bu_PsVa
  v_BuAb = v_BuAb_star * 1^0.25 * V_Ru^0.75 / (1 + (pH / J_pH_BuAb)^phi_pH_BuAb)
  k_BuEx = k_FlEx
Component Q_Vl
  values: Q_Vl = 1 mole, M_Vl_VlAb = 0.338 molar, v_VlAb_star = 7.86 mole per litre day, Y_Vl_WrVl = 1, Y_Vl_InVl = 0.0098 molar, Y_Vl_StVl = 1, Y_Vl_CeVl = 1, Y_Vl_HeVl = 1, Y_Vl_PsVl = 1, D_Vl = 1 litre per day, phi_pH_VlAb = 6.48, J_pH_VlAb = 6.45
  C_Vl = Q_Vl / V_Ru
  P_Vl_InVl = Y_Vl_InVl * D_Vl
  P_Vl_AmMa = Y_Vl_AmMa * U_Hf_AmMa
  P_Vl_AmMc = Y_Vl_AmMc * U_Hf_AmMc
  P_Vl_PsMa = Y_Vl_PsMa * U_Hf_PsMa
  P_Vl_PsMc = Y_Vl_PsMc * U_Hf_PsMc
  P_Vl_HaAs = Y_Vl_HaAs * U_Hf_HaAs
  P_Vl_HaVa = Y_Vl_HaVa * U_Ha_HaVa
  P_Vl_HcVa = Y_Vl_HcVa * U_Hc_HcVa
  P_MaVl_PsAm = Y_Vl_PsAm * U_MaPs_PsAm
  P_McVl_PsAm = Y_Vl_PsAm * U_McPs_PsAm
  P_Vl_McMa = Y_Vl_McMa * U_Hf_McMa
  P_Vl_McAm = Y_Vl_McAm * U_Mc_McAm
  U_Vl_VlAb = v_VlAb / (1 + M_Vl_VlAb / C_Vl)
  U_Vl_VlEx = k_VlEx * Q_Vl
  d(Q_Vl)/dtime = P_Vl_InVl + P_Vl_AmMa + P_Vl_AmMc + P_Vl_PsMa + P_Vl_PsMc + P_Vl_HaAs + P_Vl_HaVa + P_Vl_HcVa + P_MaVl_PsAm + P_McVl_PsAm + P_Vl_McMa + P_Vl_McAm - (U_Vl_VlAb + U_Vl_VlEx)
  U_Hf_AmMa = f_Hf_AmMa * U_Ha_AmMa
  U_Hf_AmMc = f_Hf_AmMc * U_Hc_AmMc
  U_Hf_PsMa = f_Hf_PsMa * U_Ha_PsMa
  U_Hf_PsMc = f_Hf_PsMc * U_Hc_PsMc
  U_Hf_HaAs = f_Hf_HaAs * U_Ha_HaAs
  U_Hf_McMa = f_Hf_McMa * U_Ha_McMa
  Y_Vl_LaVl = f_Lc_Le * Y_Vl_WrVl
  Y_Vl_HaVa = (Y_Vl_WrVl * P_Ha_WrHa + Y_Vl_LaVl * P_Ha_LaHa + Y_Vl_StVl * (P_Ha_SrHa + P_Ha_SdHa + P_Ha_MaMd)) / (P_Ha_WrHa + P_Ha_LaHa + P_Ha_SrHa + P_Ha_SdHa + P_Ha_MaMd)
  Y_Vl_HcVa = f_Ce_Fd * Y_Vl_CeVl + (1 - f_Ce_Fd) * Y_Vl_HeVl
  Y_Vl_PsVa = Y_Vl_PsVl
  Y_Vl_AmMa = Y_Vl_HaVa
  Y_Vl_AmMc = Y_Vl_HcVa
  Y_Vl_PsMa = Y_Vl_HaVa
  Y_Vl_PsMc = Y_Vl_HcVa
  Y_Vl_HaAs = Y_Vl_HaVa
  Y_Vl_McMa = Y_Vl_HcVa
  Y_Vl_PsAm = Y_Vl_PsVa
  Y_Vl_McAm = Y_Vl_PsVa
  v_VlAb = v_VlAb_star * 1^0.25 * V_Ru^0.75 / (1 + (pH / J_pH_VlAb)^phi_pH_VlAb)
  k_VlEx = k_FlEx
Component model_parameters
  values: f_Hf_AmMa = 0.526, f_Hf_AmMc = 0.526, f_Hf_PsMa = 0.711, f_Hf_PsMc = 0.711, f_Hf_HaAs = 0.306, f_Hf_McMa = 0.711, f_Lc_Le = 2.25, f_Ce_Fd = 1, J_Ha_McAm = 0.0165 molar, V_Ru = 1 litre, k_FlEx = 1 first order rate constant, k_SoEx = 1 first order rate constant, pH = 7, pm = 1, f = 1, f_Po_Ma = 0.35, f_Ni_Fe = 1
  k_MaEx = k_FlEx
  k_PoEx = k_SoEx / 2